(3S)-3-hydroxy-2-propylpentanoyl-CoA (cpd48135) in ModelSEED biochemistry

formula C29H46N7O18P3S, charge -4, mass 905.7; SMILES CCCC(C(=O)SCCNC(=O)CCNC(=O)[C@H](O)C(C)(C)COP(=O)([O-])OP(=O)([O-])OC[C@H]1O[C@@H](n2cnc3c(N)ncnc32)[C@H](O)[C@@H]1OP(=O)([O-])[O-])[C@@H](O)CC; InChIKey TWESTLCGODTUDY-ONAVXJBESA-J

Synonyms: (3S)-3-hydroxyvalproyl-CoA

MetaCyc CPD-23632

Consumed in:
- (3S)-3-hydroxy-2-propylpentanoyl-CoA <=> H2O + (2E)-2-propylpent-2-enoyl-CoA (rxn59531)
- NAD + (3S)-3-hydroxy-2-propylpentanoyl-CoA <=> NADH + H+ + 3-oxo-2-propylpentanoyl-CoA (rxn60294)